GSTA3 (Homo sapiens): relations recorded in KEGG
The pairs below are inferred automatically from reactions and complexes. Any citations are for those, not for the pair itself.

GSTA3 catalyses a step that follows the step catalysed by GLO1; HAGH.
GSTA3 catalyses a step that precedes the step catalysed by GLO1.